RNASEL: innate immunity interactions
Curated in InnateDB. Organism: Homo sapiens.

PRDM1 interacts with RNASEL (physical association; RNASEL dna). chromatin immunoprecipitation assay, B cell, plasmacytoma cell line, PMID 20421211